Rims3: innate immunity interactions
Curated in InnateDB. Organism: Mus musculus.

L3mbtl2 interacts with Rims3 (physical association; Rims3 dna). chromatin immunoprecipitation assay, fibroblast, embryonic fibroblast cell line, PMID 21085687
Rims3 interacts with Cbx5 (physical association; Rims3 dna). chromatin immunoprecipitation assay, fibroblast, embryonic fibroblast cell line, PMID 21085687
Rims3 interacts with L3mbtl1 (physical association; Rims3 dna). chromatin immunoprecipitation assay, fibroblast, embryonic fibroblast cell line, PMID 21085687
Setdb1 interacts with Rims3 (physical association; Rims3 dna). chromatin immunoprecipitation assay, fibroblast, embryonic fibroblast cell line, PMID 21085687
Sp3 interacts with Rims3 (physical association; Rims3 dna). chromatin immunoprecipitation assay, fibroblast, embryonic fibroblast cell line, PMID 21085687